Pathway: AMP biosynthesis via salvage pathway
Organism: Chelativorans sp. (strain BNC1)

Class: Purine metabolism

Sub-pathway: AMP from ADP
Step 1 of 1: Adenylate kinase, gene adk (Meso_1657), UniProt Q11HS3, EC 2.7.4.3
  AMP + ATP = 2 ADP [RHEA:12973]
  Location: Cytoplasm
  Function: Catalyzes the reversible transfer of the terminal phosphate group between ATP and AMP. Plays an important role in cellular energy homeostasis and in adenine nucleotide metabolism.
  Evidence for the pathway: by sequence model

Sub-pathway: AMP from adenine
Step 1 of 1: Adenine phosphoribosyltransferase, gene apt (Meso_2163), UniProt Q11GC0, EC 2.4.2.7
  AMP + diphosphate = 5-phospho-alpha-D-ribose 1-diphosphate + adenine [RHEA:16609]
  Location: Cytoplasm
  Function: Catalyzes a salvage reaction resulting in the formation of AMP, that is energically less costly than de novo synthesis.
  Evidence for the pathway: by sequence model
